Card9 (caspase recruitment domain family, member 9)
Mus musculus, PhosphoSitePlus regulatory sites

Protein type: Adaptor/scaffold
UniProt: A2AIV8

Modified sites with a known effect (1):
- S104 phosphorylation: KEPARVFsMIIDASG | process: signaling pathway regulation | note: CARD9 signaling | PMID 38489265
